Regulon: SKN7 regulon
Organism: Saccharomyces cerevisiae S288c
Source: YEASTRACT+
Targets: 1180 genes: 592 with DNA binding evidence, 746 with expression evidence, 158 with both
Sign: positive means that the factor raises the gene's expression
Systematic name: YHR206W
Product: kinase-regulated stress-responsive transcription factor SKN7

EMSA (direct evidence; Lee 1999, PMID 10347154). Strain S288c. Condition: in vitro. Genes bound (1):
TSA1

EMSA (direct evidence; Raitt 2000, PMID 10888672). Strain W303. Genes bound (1):
SSA1

EMSA (direct evidence; Li 2002, PMID 11854400). Strain S288c. Condition: SC medium; mid-log phase. Genes bound (1):
OCH1

EMSA (direct evidence; He 2005, PMID 16313629). Strain S288c. Genes bound (1):
CCP1

DNA footprinting (direct evidence; Lenssen 2007, PMID 17965252). Strain S288c. Condition: Δnot4 background; basal conditions (exponential growth in rich medium). Genes positively regulated (1):
OCH1

ChIP (direct evidence; Lenssen 2007, PMID 17965252). Strain S288c. Condition: basal conditions (exponential growth in rich medium). Genes bound (3):
CCP1, AHP1, TSA1

DNA footprinting (direct evidence; Lenssen 2007, PMID 17965252). Strain S288c. Genes bound (1):
DED1

EMSA (direct evidence; He 2009, PMID 19304952). Strain S288c. Condition: in vitro. Genes bound (1):
TRX2

ChIP (direct evidence; PMID 37099808). Strain 288c. Condition: YNB medium. Genes bound (3):
DUR12, GLN3, PUT4

Chip-on-chip (direct evidence; Lee 2002, PMID 12399584). Strain S288c. Condition: YPD medium; mid-log phase. Genes bound (190):
FLO9, ICS2, AMN1, TRS20, RPL35B, KNH1, PUS9, DBP10, PRP9, SOK1, NRG1, YDR154C, CPR1, RPA14, YDR157W, HOM2, GIC2, API2, SNA2, YDR526C, RBA50, HLR1, YEL045C, YER010C, TIR1,
ICP55, YER079W, DOT6, IGD1, SHE10, OST5, MTC3, CHC1, OCH1, BRP1, ERP6, YGR050C, FMP48, YGR107W, CLB1, YGR210C, ZPR1, SOL4, MGA1, OTU2, YHL012W, QCR10, NEM1, YHR138C, RPI1,
RHO3, YIL100W, SGA1, FMC1, GVP36, YAP5, FLO11, YIR020C, DAL7, CIS3, SSY5, NCA3, ASF1, GSH1, MIR1, BNA2, YJR079W, MGM101, HMS2, BAT2, LTV1, MRP8, YKL097C, CWP2, YKL066W,
YKL063C, PRI2, YKR040C, YKR041W, UTH1, SHB17, UIP5, YKR045C, SRP40, PTR2, ESL2, PCK1, ISA1, YLL020C, KNS1, COX19, DPS1, YLR108C, CCW12, YLR111W, YPS1, HMX1, YLR257W, HRI1, AFG2,
BER1, LSM3, MRPL4, SEC39, GTR1, CUE4, YML089C, YML053C, USA1, TSA1, ERG6, YAP1, SOK2, SPO20, PEX9, STB4, TVP18, ABF2, ERG29, GID8, YMR135W-A, GAT2, PSO2, CIN4, EAR1,
YMR172C-A, DDR48, YMR173W-A, GTO3, HOR7, TPS3, YMR304C-A, SCW10, FKS3, GAS1, ZWF1, MDG1, APC1, YNL170W, YNL146W, MFA2, RAS2, PBI2, SPO1, TIM23, RCF2, HXT11, HPF1, ZPS1, MDH2,
DDR2, YOL050C, GSH2, RRT8, RPS15, YOR029W, RUP1, SFL1, TPO4, MOD5, RIM20, CAF20, YOR314W, SFG1, YPL025C, RMI1, MET12, VTC3, HAA1, SUT2, CMR3, YPR064W, ROX1, YPR148C, SUE1,
GDH3, YAR047C, FLO1, PET9, YBL029W, LSM2, YBR051W, NRG2, SLM4, UBX6, YLL017W, SDC25, YJL113W, HXT12, YNCG0028W

Chip-on-chip (direct evidence; Harbison 2004, PMID 15343339). Strain S288c. Genes bound (146):
FLO9, SSE2, ALG7, GPX2, YCR018C-A, MAK32, HSP30, YCR022C, GIT1, ARF2, KNH1, DIA3, PTC1, HSP42, CNL1, GGA1, APT2, YDR442W, TSA2, PMP2, GTT3, MNN1, PEA2, SPI1, YER152C,
PET122, OXA1, AQY3, DAK2, FRS2, GAT1, LSB3, OCH1, PMA1, BRP1, MSB2, EAT1, YGR016W, YGR050C, PIL1, CTT1, TRX2, LEU5, NEM1, RPI1, RHO3, POR2, SDP1, MMF1, PCL7,
APQ12, DAL7, MIR1, BNA2, YJR079W, BAT2, KTI12, HAP4, CYT2, SRX1, MMO1, AIM26, UGP1, MRS4, YKR075C, PTR2, YEH2, IRC25, PAU23, RAX2, YLR112W, CRR1, FRE1, CQD2, GSY2,
YLR294C, ATP14, YLR296W, EXG1, ACO1, PUN1, RPL6A, TSA1, STB4, MSN2, AAC1, MOT3, PDS5, NDE1, EAR1, HOT1, HOR7, YNL235C, YNL234W, CHS1, RPS3, MDG1, APC1, YNL170W, MFA2,
RAS2, YNL092W, TCB2, LAT1, PBI2, PHO91, YNR014W, RCF2, MDH2, TRM13, ZEO1, HMI1, ARG1, RPS15, RPP2A, IDH2, RET1, PTP2, ISU2, HER1, TPO4, MOD5, USV1, AFT2, GIP3,
ISU1, MRX11, SUT2, CMR3, YPR063C, YPR064W, ROX1, NCE102, ATP1, YBR032W, YBR053C, YRO2, NRG2, SLM4, ECM33, YBR085C-A, PRY1, UBX6, LYS20, YOR343W-B, YOR343W-A

Chip-on-chip (direct evidence; Harbison 2004, PMID 15343339). Strain S288c. Condition: YPD medium; mid-log phase. Genes bound (69):
ICS2, SSK22, NRG1, YDR154C, CPR1, RPA14, YDR157W, HOM2, GIC2, GLY1, YEL045C, IES6, TIR1, SDS23, OLE1, CBF2, MGA1, SCW4, SGA1, CIS3, RPA34, NCA3, ASF1, SET4, YKL097C,
CWP2, MSN4, YKR040C, UTH1, PCK1, YLL020C, KNS1, YLR108C, AHP1, CCW12, YLR111W, YLR257W, RPM2, YML089C, UFO1, YML053C, SUR7, ERG6, YAP1, SOK2, SPO20, GID8, GAT2, PAH1, YMR172C-A,
DDR48, YMR173W-A, MLO1, YMR304C-A, SCW10, FKS3, HEF3, DDR2, SFG1, PUT4, CIN1, YPL025C, RMI1, KRE6, GPH1, SGV1, YBL029W, YPR158C-D, YPR158C-C

Chip-on-chip (direct evidence; Ni 2009, PMID 19487574). Strain S288c. Condition: SD medium + NaCl 0,6M 30'. Genes bound (349):
YAL064W, FLO9, ICS2, MCM7, AGP1, KCC4, DFP3, ADP1, PGK1, HSP30, PMP1, RHB1, ARF2, PCL2, RXT3, RPL31A, PSA1, KNH1, BSC1, DIA3, RPN4, MCD1, SOK1, TRP1, SNQ2,
NRG1, BAP3, HEM12, TPS2, SED1, CPR1, RPA14, HSP42, SND1, CCT6, YAP6, SRB7, GIC2, HXT6, PDR15, APT2, RPS17B, ADA2, GNP1, SMT3, SNA2, STL1, RPL12A, GLY1, IES6,
UTR2, PMP2, GTT3, MIT1, MNN1, TIR1, PRE1, FCY2, RPL34A, GPP2, THO1, PTP3, DOT6, MET6, IES5, BOI2, PEA2, SPI1, YER158C, BMH1, YFL051C, ACT1, FRS2, GAT1, MDJ1,
HSP12, AIP5, LSB3, HXK1, CHC1, POX1, SUT1, RCK1, RRT6, TIP20, MET13, SDS23, OLE1, OCH1, STT3, MTL1, RPS25A, TIM21, RPL26B, NQM1, FMP48, ERG25, YGR067C, PIL1, CTT1,
VOA1, CLB1, TPO2, SKN1, RTS3, RNR4, TDH3, MGA1, SCW4, PXR1, YOR1, OCA5, WSC4, STE20, NEM1, ERG11, SOD2, RPL27A, DED81, YHR020W, SLT2, EPT1, ROF1, IMA3, REV7,
RHO3, XBP1, SGA1, FIS1, EFM4, SYG1, PDR11, TIR3, LYS1, IMA4, HXT9, CIS3, RPS21B, LCB3, NCA3, ASF1, YJL107C, IME2, SET4, GSH1, LSB6, SSC1, TAH11, MIR1, BNA2,
SOD1, ADO1, RSM7, YJR115W, RSF2, HMS2, RPL17A, PIR1, PIR3, SDH1, AVT3, PMU1, PGM1, HAP4, MSN4, PHD1, IXR1, LAC1, CAP1, FPT1, PRY2, KAE1, GAP1, MRS4, CCP1,
GPT2, BET3, MET1, PTR2, RPL40B, MLP1, PCK1, TPO1, KNS1, PUF3, YEH1, YLR108C, AHP1, CCW12, HOG1, YPS3, CCC1, YLR257W, ATP14, YLR297W, EXG1, ACO1, TMA10, NMA1, FKS1,
RPL31B, INA1, YLR462W, YRF1-5, BUL2, RPM2, UFO1, RPL6A, TEM1, RPS1B, MIN4, YAP1, GIS4, PLB2, PLB1, BUD22, SPO20, ARA2, ARG80, PDS5, ADH3, LAF1, RPL15B, NCW1, GID8,
GAT2, NDE1, ICY1, CLN1, HOR7, SCW10, FKS3, YMR317W, FET4, PCL1, WSC2, POP3, YNL234W, CHS1, RPS3, MPF1, RAS2, HHT2, HHF2, HEF3, SIS1, LST8, CIT1, YNR014W, RCF2,
IMA2, HXT11, PFK27, MDH2, TRM13, PHM7, IRA2, MAM3, GPD2, DDR2, RPS15, RPP2A, SIL1, GAS5, YOL014W, PLB3, CSI2, HMS1, YOR062C, RPL3, GYP1, NRT1, RKI1, RGS2, ISU2,
HER1, ENV9, SRL1, TPO4, MOD5, YOR292C, RPS10A, RPL20B, SFG1, YOR342C, TYE7, PUT4, CIN1, CLN2, BBP1, ATG41, USV1, FLC1, AFT2, TBF1, CAR1, RPS6A, MOT1, RPS9A, HTC1,
RGL1, ALD6, LCL1, MRX11, SKS1, RMI1, IRC15, SWI1, AIM45, HAL1, SUT2, RPA135, CMR3, YPR015C, YPR063C, ROX1, YPR148C, NCE102, TPO3, TDA6, KRE6, AQY1, CDC19, SSA1, EFB1,
ATP1, KTI11, RIB1, HEK2, YBL029C-A, YBL029W, MNN2, CPP1, EDS1, BAP2, SLM4, ECM33, TEC1, YBR085C-A, PRY1, UBX6, VPS53, LYS20, YER053C-A, YGR027W-B, YGR027W-A, YIL171W, YLR035C-A, HXT12

ChIP-exo (direct evidence; Rossi 2021, PMID 33692541). Strain BY4741. Condition: YPD medium, 25.C. Genes bound (116):
ICS2, BUD31, PSA1, GAL3, SNQ2, NRG1, GIC2, PDR15, API2, SNA2, GLY1, IES6, ANP1, UTR5, HYP2, MIT1, TIR1, PTP3, GAT1, YFR018C, QCR6, PHO4, PUS2, PYC1, SCW11,
BRP1, SNU71, MSB2, YGR050C, TPO2, TRX2, YGR210C, SCW4, WSC4, RHO3, SGA1, CIS3, NCA3, SET4, YKL097C, CWP2, PRY2, YKR041W, UTH1, PTR2, ESL2, PCK1, COX19, YLR108C, AHP1,
CCW12, HOG1, YLR257W, ECM38, EXG1, ACO1, FKS1, BER1, PUN1, YLR415C, RPM2, USA1, TSA1, MIN4, YAP1, PLB2, YMR007W, SOK2, AAC1, YMR122C, NCW1, GID8, ICY1, CLN1, FKS3,
PCL1, YNL146W, MFA2, HEF3, TRM13, SHR5, ZEO1, DDR2, SPE2, CIN5, YOR029W, HMS1, RGS2, ATG40, PDR5, ENV9, SRL1, PUT4, ATG41, SKS1, RMI1, SUT2, YPR064W, ROX1, NCE102,
KRE6, CYC3, SSA1, EFB1, YBL029C-A, RPL4A, SLM4, ECM33, TEC1, PRY1, PRY3, LYS20, YDR524C-B, YIR018C-A, AMK1, YOR032W-A

Proteomics - wt vs TF mutant (indirect evidence; Lee 1999, PMID 10347154). Strain S288c. Condition: 15 minutes exposure to 0.2 mM H2O2 (SC growth medium). Genes positively regulated (10):
HSP78, TSA2, CTT1, SOD2, SOD1, DNM1, GRE2, CYS3, OLA1, LYS20

Northern blot - wt vs TF mutant (indirect evidence; Lee 1999, PMID 10347154). Strain S288c. Condition: 20 minutes exposure to 0.2 mM H2O2 (SC growth medium). Genes positively regulated (6):
TRR1, TRX2, CCP1, AHP1, HSP82, SSA1

Northern blot - wt vs TF mutant (indirect evidence; Lee 1999, PMID 10347154). Strain S288c. Condition: 20 minutes exposure to 0.2 mM H2O2 (SC growth medium). Genes negatively regulated (1):
GSH1

 (Charizanis 1999, PMID 10394911). Strain S288c. Genes regulated, sign not stated (1):
TRX2

Northern blot - wt vs TF mutant (indirect evidence; Raitt 2000, PMID 10888672). Strain W303. Condition: 0.6 mM t-butyl hydrogen peroxide. Genes positively regulated (3):
HSP12, HSP104, HSP26

lacZ - wt vs TF mutant (indirect evidence; Raitt 2000, PMID 10888672). Strain W303. Condition: Heat Shock (1 hour; 37 degrees). Genes positively regulated (1):
SSA1

lacZ - wt vs TF mutant (indirect evidence; Raitt 2000, PMID 10888672). Strain W303. Condition: Hydrogen Peroxide (1 hour; 0.6 mM). Genes positively regulated (1):
SSA1

Northern blot - wt vs TF mutant (indirect evidence; Ross 2000, PMID 10930459). Strain S288c. Condition: midlog-phase growing cultures treated with 0.1 mM H2O2 for 20 min. Genes positively regulated (2):
TRR1, TRX2

Proteomics - wt vs TF mutant (indirect evidence; Vido 2001, PMID 11078740). Strain YPH98. Condition: Exponential-phase cells; 1 mM Cd. Genes positively regulated (3):
CDC48, UBA1, SHM2

Proteomics - wt vs TF mutant (indirect evidence; Vido 2001, PMID 11078740). Strain YPH98. Condition: Exponential-phase cells; 1 mM Cd. Genes negatively regulated (10):
HSP12, CTT1, SOD1, CCP1, TAL1, DAK1, YNL134C, GRE2, MET16, MPR1

Northern blot - wt vs TF mutant (indirect evidence; Rep 2001, PMID 11401713). Strain CEN.PK2-1C. Condition: Oxidative stress; 0.1 mM H2O2 added to cells grown in YPD medium to mid-exponential phase. Genes positively regulated (2):
AHP1, GRE2

lacZ - wt vs TF mutant (indirect evidence; Williams 2001, PMID 11432834). Strain S288c. Condition: presence of 200 mM CaCl2. Genes positively regulated (2):
PMC1, GSC2

Northern blot - wt vs TF mutant (indirect evidence; Hong 2002, PMID 11821410). Strain S288c. Condition: oxidative stress (cells treated with H2O2). Genes positively regulated (1):
TSA2

lacZ - wt vs TF mutant (indirect evidence; Yamamoto 2002, PMID 12478387). Strain S288c. Condition: YPD medium; mid-log phase. Genes positively regulated (1):
OCH1

lacZ - wt vs TF mutant (indirect evidence; Wong 2003, PMID 12614847). Strain S288c. Condition: Oxidative stress, Exponential-phase cells cultivated in SC medium supplemented with 0.5 mM H2O2. Genes positively regulated (1):
TSA2

Slot blot - wt vs TF mutant (indirect evidence; Garay-Arroyo 2003, PMID 12650928). Strain S288c. Condition: Sorbitol 0,5M. Genes positively regulated (1):
SOD1

lacZ - wt vs TF mutant (indirect evidence; Tsuzi 2004, PMID 15135069). Strain S288c. Condition: oxidative stress. Genes positively regulated (1):
GPX2

lacZ - wt vs TF mutant (indirect evidence; Viladevall 2004, PMID 15299026). Strain S288c. Condition: Oxidative stress; Exposure of exponential growing cells in YPD to 2 mM H2O2. Genes positively regulated (1):
PRX1

 (He 2005, PMID 16313629). Strain S288c. Genes regulated, sign not stated (2):
AHP1, TSA1

 (Jackevicius 2007, PMID 16862605). Strain S288c. Genes regulated, sign not stated (2):
TRX2, TSA1

lacZ - wt vs TF mutant (indirect evidence; Ng 2008, PMID 18206664). Strain BY4743. Condition: wt vs yap1skn7DELTA double deletion mutant ( no information available in the article regarding  each single  gene deletion)  SD media mid exp cells. Genes positively regulated (1):
GSH1

Northern blot - wt vs TF mutant (indirect evidence; He 2009, PMID 19304952). Strain S288c. Condition: SC medium; mid-log phase. Genes positively regulated (2):
OCH1, NCA3

Northern blot - wt vs TF mutant (indirect evidence; He 2009, PMID 19304952). Strain S288c. Condition: 0.5 mM tert-butyl hydroperoxide (t-BOOH). Genes positively regulated (1):
CCP1

Microarray analysis - wt vs TF mutant (indirect evidence; Reimand 2010, PMID 20385592). Strain S288c. Condition: YPD medium; mid-log phase. Genes negatively regulated (2):
MMS4, ABP140

Microarray analysis - wt vs TF mutant (indirect evidence; Reimand 2010, PMID 20385592). Strain S288c. Condition: YPD medium; mid-log phase. Genes positively regulated (1):
YIR020W-A

RT-PCR - wt vs TF mutant (indirect evidence; Sun 2012, PMID 22484922). Strain S288c. Condition: mid-log phase - YPD. Genes positively regulated (1):
UTH1

Microarray analysis - wt vs TF mutant (indirect evidence; Weiner 2012, PMID 22912562). Strain S288c. Condition: YPD medium; mid-log phase. Genes positively regulated (1):
AHP1

RT-PCR - wt vs TF mutant (indirect evidence; Fujiwara 2013, PMID 23291433). Strain S288c. Condition: 100% O2. Genes positively regulated (1):
SRX1

Northern blot - wt vs TF mutant (indirect evidence; Nakazawa 2018, PMID 29607878). Strain Shirakami kodama yeast (S. cerevisiae) IB1306 MATalpha ho. Condition: Cells grown in supplemented synthetic medium (SD, 0.67% yeast nitrogen base without amino acids, 2% glucose, and a supplement with amino acids). Genes positively regulated (1):
CTT1

Northern blot - wt vs TF mutant (indirect evidence; Nakazawa 2018, PMID 29607878). Strain Shirakami kodama yeast (S. cerevisiae) IB1306 MATalpha ho. Condition: Cells grown in supplemented synthetic medium (SD, 0.67% yeast nitrogen base without amino acids, 2% glucose, and a supplement with amino acids) treated with 0.3 mM H2O2 for 30 min at 30 .C (oxidative stress). Genes positively regulated (1):
CTT1

Northern blot - wt vs TF mutant (indirect evidence; Morgan 1995, PMID 8521825). Strain W303. Condition: YPD medium 37.C. Genes positively regulated (1):
CLN2

Northern blot - wt vs TF mutant (indirect evidence; Morgan 1997, PMID 9118942). Strain S288c. Condition: oxidative stress. Genes positively regulated (2):
TRR1, TRX2

Northern blot - wt vs TF mutant (indirect evidence; Lee 1999, PMID 9988687). Strain S288c. Condition: Oxidative stress - Yeast cells from overnight culture were diluted to an OD600 of 0.01 in SC medium and incubated with shaking at 30 °C until they reached an OD of 0.3. The cells were then aliquoted and incubated in the absence or in the presence of t-BOOH (0.2 mM) for 20 min. Genes positively regulated (1):
AHP1

Microarray analysis - wt vs TF overexpression (indirect evidence; Chua 2006, PMID 16880382). Condition: Cells grown in selective medium supplemented with 2% raffinose before induction with 2% galactose for 3 h. Genes negatively regulated (135):
PHO3, PHO5, SPP381, GPX2, FUS1, THR4, IMG2, HMRA1, YDL241W, HO, TIM22, CDC36, MRK1, RPL31A, NHP10, AFR1, YDR124W, AMD2, YAP6, DON1, NSE3, SEM1, MFA1, YEL073C, HXT13,
SIT1, UTR2, PET117, RRT5, RPL29, RMR1, SAP4, ITC1, GPG1, CUE3, AGA2, BUD9, MCO32, ASK10, MVB12, TOS2, YHB1, BCD1, MSR1, SSP1, PHO12, IMD2, SUC2, RRT14, QDR2,
SPO22, RGI2, EMA17, BAR1, ELO1, RPL39, ASG7, FAR1, INO1, IME2, STE18, IBA57, TIM8, LOT5, MRPL31, HOT13, RRP14, MDM35, PRI2, COX17, BRE2, YKE2, COA4, RPS30A, MEC3,
SPH1, RPL31B, BLS1, INA1, SST2, YLR460C, CUE4, ATP18, ITT1, PRP39, RRP5, FUS2, TMA23, DSS1, ATX1, CWC25, MGS1, PSY2, IBD2, MFA2, YNL134C, MRP35, NIS1, RNH201, TOM7,
GCD10, RSM19, AGA1, YNR064C, YNR066C, HXT17, ENB1, ZPS1, ATP19, ARG1, BUD21, PTC5, PDR5, LCB4, RPS30B, ABP140, FIT3, FRE5, SAM3, SAM4, APL5, PRM4, EEB1, ULP1, MRPS16,
TOM5, MEP3, OPT2, BDH1, IMD1, SRO77, TOD6, TIP1, ARG3, ZAP1

Microarray analysis - wt vs TF overexpression (indirect evidence; Chua 2006, PMID 16880382). Condition: Cells grown in selective medium supplemented with 2% raffinose before induction with 2% galactose for 3 h. Genes positively regulated (181):
BMT2, RTC2, ICS2, SSE2, HAB1, CIT2, HSP30, RSC6, TAH1, SOL2, PTC6, YCR102C, RDI1, YDL129W, TMA17, KNH1, STP4, YDL038C, NRG1, TPS2, SED1, CPR1, HSP42, YDR222W, GIC2,
TRR1, TSA2, PAC11, GRH1, URA3, YND1, BIM1, EDC2, ALD5, PTP3, MET6, YCK3, COX15, SPI1, DDI3, SNZ3, HSP12, IGD1, PES4, MET10, HOS2, STR3, MPT5, HUL5, MET13,
SLD3, ARC1, TOS8, PYC1, YGL039W, LEU1, TFG2, NQM1, RME1, YGR045C, SCM4, CTT1, TPO2, ECL1, RTS3, SOD2, YHR112C, ANS1, KOG1, ERG9, SKN7, YHR213W, GUT2, PRM5, SHQ1,
XBP1, FYV10, PRI1, YAP5, CIS3, SFH5, YJL107C, POL32, JSN1, IME1, YJR096W, COS5, CWP2, SRX1, MSN4, SFK1, PHD1, AIM26, UTH1, CCP1, YKR075C, UBP11, MMP1, YCT1, COX19,
NFG1, HRT3, ICT1, AHP1, YPS3, YLR125W, SPE4, HMX1, FRE1, THI7, LIP2, NEJ1, PUN1, MSC1, ERG13, BUL2, TSL1, CPR3, CAT2, TSA1, ADI1, YET2, SEG1, LAF1, LDO45,
SWP1, MSS11, DDR48, PAI3, SIP18, YMR181C, ICY1, YMR196W, ADG3, GTO3, HOR7, YMR265C, COS1, SNZ2, YPT11, MET2, ZWF1, YNL234W, YNL146W, YNL018C, YNR014W, RCF2, DDR2, TIR2, HMS1,
DBP5, ECM3, VAM3, RGS2, PNS1, SWT1, MED4, THI72, ISW2, TYE7, PUT4, CIN1, SRP68, USV1, CET1, LEA1, CUP9, BTS1, YPR015C, SMK1, LTP1, NCE102, SUE1, YPR172W, YAR062W,
ZTA1, NRG2, YBR071W, HSP26, PRY1, MHP1

Microarray analysis - wt vs TF mutant (indirect evidence; Kelley 2009, PMID 19503593). Strain BY4741. Condition: YPD 30.C from 0.1 mM H2O2 to 0.4 mM H2O2. Genes positively regulated (41):
GPX2, HSP30, SED1, TSA2, MFA1, YER079W, SSA4, SNZ3, HSP12, MET13, PYC1, YGL039W, NQM1, RME1, TRX2, SGA1, NCA3, GSH1, YJR096W, UTH1, MMP1, AHP1, FRE1, TSA1, DDR48,
YMR173W-A, CLN1, HOR7, SCW10, SNZ2, MET2, YNL146W, MFA2, ZPS1, DDR2, SFG1, CLN2, ROX1, MET16, GDH3, HSP26

Microarray analysis - WT vs TF Deletion (indirect evidence; Reimand 2010, PMID 20385592). Strain BY4741; S288C; R1158. Condition: Standard YPD conditions Dataset ewxtracted from The Longhorn Array Database (LAD). Transcription factor gene deletion. Genes positively regulated (190):
YBR197C, GPX2, HMLALPHA1, YCL065W, MGR1, LEU2, ILV6, YCR013C, MATALPHA1, YCR041W, SOL2, TRM8, GGC1, PSA1, TPI1, CTH1, YDR220C, TRR1, RGA2, NPL3, TSA2, SAM2, FPR2, SNA2, UTR4,
TIR1, ACA1, YER152C, OXA1, BEM2, TUB2, WWM1, SAD1, YFR006W, SIP2, ARC1, MF(ALPHA)2, YGL072C, YGL039W, OCH1, PIL1, CYS4, YGR176W, TYS1, TDH3, PCT1, SCW4, ZUO1, NEM1, ARG4,
THR1, PUT2, YCK1, ERG9, SKN7, RRD1, RPI1, POR2, MAM33, SNP1, PKP1, MRS1, LYS1, CIS3, SAG1, TDH2, RPS4A, BAT2, MST1, STE3, YKL177W, ZRT3, PIR1, CWP2, TEF4,
UGP1, IXR1, SWD2, YKR012C, PRY2, UTH1, SHB17, NAP1, DRE2, PTR2, DPS1, AFB1, YLR041W, NFG1, FRS1, ALT1, ICT1, YLR101C, YLR108C, AHP1, STM1, YLR156W, YLR159W, YLR161W, SAM1,
CQD2, GSP1, YLR302C, MET17, SFH1, YLR339C, RPP0, ATP10, MRPL4, CTK3, TUB1, SUR7, TSA1, PLB2, ISF1, YMR099C, GID8, RIM11, AIM36, MRPS8, DDR48, YMR173W-A, ROY1, DSK2, YMR304C-A,
SCW10, UPA2, ELP6, YNL337W, KRE1, TOS6, NNR1, POR1, LAP2, SIS1, MVD1, SMF1, MDY2, WRS1, ADH1, SPE2, TIR4, TIR2, AKR2, RPL3, LPX1, ATG40, SPR1, ENV9, YOR248W,
PYK2, PUT4, MEK1, YOR376W, FUM1, YPL261C, YAH1, YPL251W, RBD2, TPK2, MF(ALPHA)1, SVS1, UME1, SSU1, TIM50, LGE1, CAM1, PHO85, CIT3, TIP41, MSF1, LEC1, RPC40, CTR1, YPR142C,
VPS4, DPM1, RPC82, YPR196W, ERV46, CYC3, CYS3, PRX1, HEK2, IPP1, PRY1, TDH1, LYS20, YIL082W-A, LYS21

Microarray analysis - WT vs TF Deletion (indirect evidence; Reimand 2010, PMID 20385592). Strain BY4741; S288C; R1158. Condition: Standard YPD conditions Dataset ewxtracted from The Longhorn Array Database (LAD). Transcription factor gene deletion. Genes negatively regulated (84):
BUD3, IMG2, HMRA1, YCR097W-A, RPL41A, RPL41B, RPP1A, RPS29B, VPS54, EMC10, SUR2, RAD34, MOR1, MFA1, RPL37B, SEC3, SBH2, STE2, BUD27, ROG3, RPL29, RMR1, YGL114W, AGA2, RPL24A,
LEU1, ERG1, TFG1, RPL27A, NOP10, RPL42B, RPC10, OYE2, BAT1, CRG1, EMC5, BAR1, FLO11, ROQ1, JHD2, URA1, KDX1, OAC1, CWP1, OSI1, YKL070W, LAC1, DID2, KTR2, PRP16,
RPL37A, RPS30A, YLR334C, GAS2, RPS29A, URA4, FMP27, ATR1, YML084W, ATP18, HUG1, SPC2, IOC4, RPS10B, FET4, ATX1, VID27, RPL42A, YNL146W, TOM7, FRE4, YOL166C, NOP8, RIB4, YOL134C,
MDH2, VAM10, RPS30B, RPB10, RPL33A, YPL088W, BNA4, YBL062W, CHS3

iTRAQ-MS - wt vs TF mutant (indirect evidence; Maity 2016, PMID 27373166). Strain S288c. Condition: 5 mM DTT. Genes positively regulated (107):
SND3, TPS1, RPS6B, RPS9B, PDI1, THR4, ABP1, VMA1, YDL124W, GET3, RPS16B, IDP1, RPS29B, SES1, PST2, HOM2, RTN1, RPS17B, FRD1, GLY1, GCD11, MET6, KAP123, GLC7, SEC53,
ACT1, DUG1, HXK1, HXK2, GUS1, ARO8, RPL1B, ARC1, TRP5, VAS1, ASN2, RPL24B, TYS1, TDH3, ENO1, ZUO1, SBP1, YHR020W, SSZ1, DYS1, OYE2, GND1, THS1, RPS24B, GVP36,
LYS1, TDH2, SSC1, FAS1, GPM1, YNK1, FBA1, UGP1, VPS1, HSP104, SSA2, AAT2, PDC1, RPL10, HSP60, RPL38, RPS1A, ERG13, TSA1, SEC14, ILV2, HSC82, ORA1, GAS1, SIS1,
CIT1, ACC1, LYS9, RPL25, ADH1, SGT2, STI1, DBP5, GLN4, BFR1, DED1, WTM1, RDL1, MBF1, VMA4, FUM1, HSP82, FAS2, SSE1, ALD6, CAM1, EGD1, ERG10, TIF3, CDC19,
SSA1, EFB1, ATP1, RPG1, SCP160, TDH1, KAR2

iTRAQ-MS - wt vs TF mutant (indirect evidence; Maity 2016, PMID 27373166). Strain S288c. Condition: 5 mM DTT. Genes negatively regulated (88):
LYS2, GRS1, APE3, HIS4, LEU2, SUB2, PSA1, YRB1, RPL4B, KRS1, SAC6, CPR1, ADK1, YDR341C, RPP2B, HPT1, RPL12B, GUK1, HMF1, GPP2, RPS8B, PAB1, PDA1, FRS2, ADE57,
CHC1, XRN1, RPS2, RPL28, PNC1, PMA1, ADE6, ADE3, YHB1, PFK1, RPL8A, RPN1, RPS4B, RPL16A, GPP1, ACO2, URA2, VTC4, ADO1, ATP2, RPS5, UBA1, TEF4, TMA19, DEF1,
RPL8B, RPS0B, SHM2, AHP1, RPS31, SAM1, YEF3, ACO1, RPP0, TAL1, ILV5, ADE13, CRN1, CAR2, ASC1, ADE17, RPL15B, GUA1, ADE12, RPS3, POR1, ZEO1, ALA1, NEW1, PEP4,
KES1, RPL5, VTC3, GLN1, TIF5, SPE3, ADE1, RPL32, ILS1, URA7, OLA1, RPS11B, LYS20
